MNXR197065: reaction in the MetaNetX namespace

Reaction: gibberellin A13 + 2-oxoglutarate + O2 = gibberellin A43 + CO2 + 3 H(+) + succinate
Mass and charge balanced.
Compounds:
- gibberellin A13 (MNXM11613; chebi:72598), C20H26O7, charge 0, SMILES C=C1C[C@]23C[C@H]1CC[C@H]2[C@]1(C(=O)O)CC[C@H](O)[C@@](C)(C(=O)O)[C@H]1[C@@H]3C(=O)O
- 2-oxoglutarate (MNXM1368744; chebi:16810), C5H4O5, charge -2, SMILES O=C([O-])CCC(=O)C(=O)[O-]
- O2 (MNXM735438; chebi:15379), O2, charge 0, SMILES O=O
- gibberellin A43 (MNXM1371367; metacycM:CPD-6222), C20H23O8, charge -3, SMILES C=C1C[C@]23C[C@@H]1CC[C@H]2[C@]1(C(=O)[O-])C[C@H](O)[C@H](O)[C@@](C)(C(=O)[O-])[C@H]1[C@@H]3C(=O)[O-]
- CO2 (MNXM13; chebi:16526), CO2, charge 0, SMILES O=C=O
- H(+) (MNXM1; mnx:PROTON), H, charge 1, SMILES [H+]
- succinate (MNXM25; chebi:30031), C4H4O4, charge -2, SMILES O=C([O-])CCC(=O)[O-]
EC numbers: 1.14.11

The same reaction in each source database:
- MetaCyc RXN-6542: gibberellin A13 + 2-oxoglutarate + dioxygen => gibberellin A43 + succinate + CO2
